Glycan: (Gal)2 (GalNAc)1 (GlcNAc)2
KEGG glycan G07076

Properties:
Mass: 951.9
Composition: (Gal)2 (GalNAc)1 (GlcNAc)2

Cross-references:
CCSD
GlyTouCan: G11198HA
JCGGDB: JCGG-STR012932
